Dehydroepiandrosterone
Pan troglodytes, Comparative Toxicogenomics Database, MeSH D003687

Interactions in context:
- Dehydroepiandrosterone promotes the reaction [CYP3A4 protein results in increased oxidation of 7-benzyloxy-4-trifluoromethylcoumarin] (PMID 19299527)
